Organism: Homo sapiens
Source: DisGeNet, disease

Members (9):
- ACHE, ADORA2A, ADRB2, ATP7A, CHRM4, CYP2D6, HTR1A, SCN8A, TRH

Category: Fine Tremor